Enzyme: 5-hydroxybenzimidazole synthase
EC 4.1.99.23
Class: Lyases > Carbon-carbon lyases > Other carbon-carbon lyases
Systematic name: 5-amino-1-(5-phospho-beta-D-ribosyl)imidazole formate-lyase (5-hydroxybenzimidazole-forming)
Also called: bzaF (gene name); HBI synthase

Reaction
- 5-amino-1-(5-phospho-beta-D-ribosyl)imidazole + S-adenosyl-L-methionine + reduced acceptor = 5-hydroxybenzimidazole + 5'-deoxyadenosine + L-methionine + formate + NH3 + phosphate + oxidized acceptor

Reactions in KEGG
- Aminoimidazole ribotide + S-Adenosyl-L-methionine + Reduced acceptor <=> 5-Hydroxybenzimidazole + 5'-Deoxyadenosine + L-Methionine + Formate + Ammonia + Orthophosphate + Acceptor (R11919)

Substrates
- 5-amino-1-(5-phospho-beta-D-ribosyl)imidazole; S-adenosyl-L-methionine; reduced acceptor

Products
- 5-hydroxybenzimidazole; 5'-deoxyadenosine; L-methionine; formate; NH3; phosphate; oxidized acceptor

Pathways
- Porphyrin metabolism (map00860)
- Metabolic pathways (map01100)

Comment
- The enzyme, purified from bacteria, is part of the anaerobic pathway for cobalamin biosynthesis. It binds a [4Fe-4S] cluster that is coordinated by 3 cysteines and an exchangeable S-adenosyl-L-methionine molecule. The first stage of catalysis is reduction of the S-adenosyl-L-methionine to produce L-methionine and a 5'-deoxyadenosin-5'-yl radical that is crucial for the conversion of the substrate.

Orthologs
- 5-hydroxybenzimidazole synthase (bzaA_B, K22465)
- 5-hydroxybenzimidazole synthase (bzaF, K22466)

History
- EC 4.1.99.23 created 2017

References
- Mehta AP et al. Anaerobic 5-Hydroxybenzimidazole Formation from Aminoimidazole Ribotide: An Unanticipated Intersection of Thiamin and Vitamin B(1)(2) Biosynthesis. J Am Chem Soc 137:10444-7 (2015) PMID:26237670
- Hazra AB et al. Anaerobic biosynthesis of the lower ligand of vitamin B12. Proc Natl Acad Sci U S A 112:10792-7 (2015) PMID:26246619
